MNXR186318: reaction in the MetaNetX namespace

Reaction: 7-hydroxy-bacteriochlorophyllide-c + S-adenosyl-L-methionine + H2O = 7-dihydroxy-bacteriochlorophyllide-c + 5'-deoxyadenosine + H(+) + L-methionine
Mass and charge balanced.

The same reaction in each source database:
- ModelSEED rxn45465: H2O + S-Adenosyl-L-methionine + 7-hydroxy-bacteriochlorophyllide-c = L-Methionine + H+ + 5'-Deoxyadenosine + 7-dihydroxy-bacteriochlorophyllide-c
